ATP9A-DOP1B-MON2, golgi transporter complex
Type: complex
Organism: Homo sapiens
Identifier: SIGNOR-C651
Members: ATP9A, DOP1B, MON2

Curated causal relations that act on it:
ATP9A (Probable phospholipid-transporting ATPase IIA) is a component of ATP9A-DOP1B-MON2, golgi transporter complex (complex).
  Evidence (PMID 30213940; Homo sapiens): Here we demonstrate the essential role of SNX3-retromer assembly for Wntless transport and report that SNX3 associates with an evolutionary conserved endosome-associated membrane re-modelling complex composed of MON2, DOPEY2 and the putative aminophospholipid translocase, ATP9A.

DOP1B (Protein DOP1B) is a component of ATP9A-DOP1B-MON2, golgi transporter complex (complex).
  Evidence (PMID 30213940; Homo sapiens): Here we demonstrate the essential role of SNX3-retromer assembly for Wntless transport and report that SNX3 associates with an evolutionary conserved endosome-associated membrane re-modelling complex composed of MON2, DOPEY2 and the putative aminophospholipid translocase, ATP9A.

MON2 (Protein MON2 homolog) is a component of ATP9A-DOP1B-MON2, golgi transporter complex (complex).
  Evidence (PMID 30213940; Homo sapiens): Here we demonstrate the essential role of SNX3-retromer assembly for Wntless transport and report that SNX3 associates with an evolutionary conserved endosome-associated membrane re-modelling complex composed of MON2, DOPEY2 and the putative aminophospholipid translocase, ATP9A.